JAK/STAT signaling drives the differentiation of T helper cells (Tregs)
Role of the JAK/STAT Pathway in Cervical Cancer: Its Relationship with HPV E6/E7 Oncoproteins. Adriana Gutiérrez-Hoya, et al. Cells. 2020 Oct;9(10):2297. PMC7602614, F2

JAK/STAT signaling drives the differentiation of T helper cells (Tregs). T cell differentiation from naïve cells into the various functional subsets depends on the presence of specific cytokines and the activation of a particular STAT protein. Cytokine receptors can activate several other STATs, which may depend on the cell type and the concentration of the cytokine.

Text mining of the figure suggests these Homo sapiens genes: STAT1, STAT4, GATA3, STAT6, IL1B, STAT3, CD4, FOXP3
Text mining of the figure suggests these Mus musculus genes: Stat1, Stat4, Stat6, Stat3, Cd4, Foxp3
